Kinetic measurements of one enzymatic reaction
Nicotiana tabacum: shikimate O-hydroxycinnamoyltransferase (EC 2.3.1.133), HST (Q8GSM7). Source: Purification, cloning, and properties of an acyltransferase controlling shikimate and quinate ester intermediates in phenylpropanoid metabolism (PMID 12381722).
  forward direction; tissue stem; rate law Michaelis-Menten; recombinant; pH 6.6, 30 °C; concentration(Quinate) 0.004 M, concentration(unknown compound) 0.005 mg/ml, Vmax 4.6e-09 ± 1.6e-09 katal g^-1, Km(4-Coumaroyl-CoA) 0.00015 ± 5e-05 M, Vmax/Km(4-Coumaroyl-CoA) 3e-05 katal M^-1 g^-1, concentration(4-Coumaroyl-CoA) 1e-05 to 0.0001 M
  forward direction; tissue stem; rate law Michaelis-Menten; recombinant; pH 6.6, 30 °C; Km(Quinate) 7.01e-05 ± 4.01e-05 M, concentration(Quinate) 0.001 to 0.01 M, concentration(unknown compound) 0.05 mg/ml, Vmax/Km(Quinate) 3e-07 katal M^-1 g^-1, concentration(4-Coumaroyl-CoA) 0.001 M, Vmax 2.1e-08 ± 1e-08 katal g^-1

Reaction: 4-Coumaroyl-CoA + Quinate <-> Coenzyme A + p-Coumaroyl quinic acid (SABIO-RK)